EC 3.5.4.18: ATP deaminase (BRENDA)
Reaction: ATP + H2O = ITP + NH3
Class: Hydrolases > Acting on carbon-nitrogen bonds, other than peptide bonds > In cyclic amidines
Synonyms: adenosine triphosphate deaminase
BRENDA pathways: purine metabolism
KEGG pathways: Purine metabolism
MetaCyc pathways: purine deoxyribonucleosides degradation I; purine deoxyribonucleosides degradation II

Protein:
- Desulfovibrio desulfuricans, Microsporum audouinii, Aspergillus glaucus, Aspergillus pseudoglaucus, Oryctolagus cuniculus [Zielke 1971, Chung 1967a, Chung 1968a, Chung 1968b, Chung 1967b, Chung 1967c]
- red marine alga; Porphyra crispata [Zielke 1971]

Natural substrates and products:
- ATP + H2O -> ITP + NH3; Desulfovibrio desulfuricans, Porphyra crispata, Microsporum audouinii [Zielke 1971, Chung 1968b, Chung 1967b, Chung 1967c]

Substrates and products:
- 3',5'-cyclic AMP + H2O -> ?; Microsporum audouinii [Zielke 1971, Chung 1967b, Chung 1967c]
- 3'-AMP + H2O -> 3'-IMP + NH3; Microsporum audouinii [Zielke 1971, Chung 1967b]
- 5'-adenosine acetate + H2O -> 5'-inosine acetate + NH3; Microsporum audouinii [Zielke 1971, Chung 1968a]
- 5'-adenosine propionate + H2O -> 5'-inosine propionate; Microsporum audouinii [Zielke 1971]
- 6-chloropurine riboside + H2O -> inosine + HCl; Microsporum audouinii [Chung 1968b]
- adenosine + H2O -> inosine + NH3; Desulfovibrio desulfuricans, Porphyra crispata, Microsporum audouinii [Zielke 1971, Chung 1968b, Chung 1967b, Chung 1967c]
- adenosine 5'-monosulfate + H2O -> inosine 5'-monosulfate + NH3; Microsporum audouinii [Zielke 1971, Chung 1968a]
- adenosine 5'-tetraphosphate + H2O -> inosine 5'-tetraphosphate + NH3; Microsporum audouinii [Chung 1967b, Chung 1967c]
- ADP + H2O -> IDP + NH3; Desulfovibrio desulfuricans, Porphyra crispata, Microsporum audouinii [Zielke 1971, Chung 1967b, Chung 1967c]
- ADP-glucose + H2O -> IDP-glucose + NH3; Microsporum audouinii [Zielke 1971, Chung 1967b]
- ADPribose + H2O -> IDPribose + NH3; Desulfovibrio desulfuricans, Microsporum audouinii [Zielke 1971, Chung 1967b]
- AMP + H2O -> IMP + NH3; Desulfovibrio desulfuricans, Porphyra crispata, Microsporum audouinii [Zielke 1971, Chung 1968b, Chung 1967b, Chung 1967c]
- ATP + H2O -> ITP + NH3; Aspergillus glaucus, Aspergillus pseudoglaucus, Microsporum audouinii [Chung 1967a, Chung 1968a]
- CoA + H2O -> ?; Microsporum audouinii [Zielke 1971, Chung 1967c]
- dADP + H2O -> dIDP + NH3; Desulfovibrio desulfuricans, Microsporum audouinii [Zielke 1971, Chung 1967c]
- dAMP + H2O -> dIMP + NH3; Desulfovibrio desulfuricans, Microsporum audouinii [Zielke 1971, Chung 1967b, Chung 1967c]
- dATP + H2O -> dITP + NH3; Desulfovibrio desulfuricans, Microsporum audouinii [Zielke 1971, Chung 1967c]
- deoxyadenosine + H2O -> deoxyinosine + NH3; Desulfovibrio desulfuricans [Zielke 1971]
- FAD + H2O -> ?; Microsporum audouinii [Zielke 1971, Chung 1967c]
- NAD+ + H2O -> inosine nicotinamide dinucleotide + NH3; Desulfovibrio desulfuricans, Porphyra crispata, Microsporum audouinii [Zielke 1971, Chung 1967c]

Metals and ions:
- Ca2+ (divalent cations, Mg2+, Ba2+); Porphyra crispata [Zielke 1971]

Inhibitors (-):
- Ag+; Microsporum audouinii [Chung 1967c]
- Ag+ (0.1 mM, 37% inhibition of bound enzyme, 78% inhibition of free enzyme); Microsporum audouinii [Chung 1968a]
- beta,beta-dimethyl glutarate (3,2 mM); Desulfovibrio desulfuricans [Zielke 1971]
- Ca2+; Microsporum audouinii [Chung 1967c]
- Ca2+ (20 mM, 36% inhibition of bound enzyme, 50% inhibition of free enzyme); Microsporum audouinii [Chung 1968a]
- cacodylate (134 mM); Desulfovibrio desulfuricans [Zielke 1971]
- citrate (6 mM); Desulfovibrio desulfuricans [Zielke 1971]
- Cu2+ (10 mM); Microsporum audouinii [Chung 1967c]
- diphosphate; Microsporum audouinii [Zielke 1971, Chung 1967b]
- Fe3+; Microsporum audouinii [Zielke 1971, Chung 1967b, Chung 1967c]
- Fe3+ (0.05 mM 40% inhibition of bound enzyme, 95% inhibition of free enzyme); Microsporum audouinii [Chung 1968a]
- Maleate (22 mM); Desulfovibrio desulfuricans [Zielke 1971]
- Mg2+ (5 mM, 17% inhibition of bound enzyme, no inhibition of free enzyme); Microsporum audouinii [Chung 1968a]
- Mn2+; Microsporum audouinii [Chung 1967c]
- Mn2+ (20 mM, 70% inhibition of bound enzyme, 30% inhibition of free enzyme); Microsporum audouinii [Chung 1968a]
- p-chloromercuribenzoate; Microsporum audouinii [Chung 1967c]
- p-chloromercuribenzoate (0.1 mM, 33% inhibition of bound enzyme, 66% inhibition of free enzyme); Microsporum audouinii [Chung 1968a]
- phosphate; Microsporum audouinii [Zielke 1971]
- phosphate (83 mM); Desulfovibrio desulfuricans [Zielke 1971]
- phosphate (competitive inhibition); Microsporum audouinii [Chung 1967b]
- succinate (18 mM); Desulfovibrio desulfuricans [Zielke 1971]
- Triphosphate; Microsporum audouinii [Zielke 1971, Chung 1967b]
- Zn2+; Microsporum audouinii [Chung 1967c]
- Zn2+ (20 mM, 33% inhibition of bound enzyme, 50% inhibition of free enzyme); Microsporum audouinii [Chung 1968a]

KM:
- 0.02 mM for ATP; Aspergillus glaucus, Aspergillus pseudoglaucus [Chung 1967a]
- 0.03 mM for ATP; Microsporum audouinii [Chung 1968b, Chung 1967b]
- 0.05 mM for AMP; Microsporum audouinii [Chung 1967b]
- 0.08 mM for AMP; Microsporum audouinii [Chung 1968b, Chung 1967b]
- 0.25 mM for AMP; Desulfovibrio desulfuricans [Zielke 1971]
- 0.29 mM for ATP; Desulfovibrio desulfuricans [Zielke 1971]
- 0.3 mM for ADP; Desulfovibrio desulfuricans [Zielke 1971]
- 0.5 mM for adenosine; Microsporum audouinii [Chung 1968b, Chung 1967b]
- 0.69 mM for adenosine; Desulfovibrio desulfuricans [Zielke 1971]
- 0.83 mM for ATP (bound enzyme); Microsporum audouinii [Chung 1968a]
- 1.1 mM for 6-Chloropurine riboside; Microsporum audouinii [Chung 1968b]
- 59 mM for NAD+; Desulfovibrio desulfuricans [Zielke 1971]

Specific activity:
- 45 µmol/min/mg; Microsporum audouinii [Chung 1967c]

Source tissue:
- muscle; Oryctolagus cuniculus [Chung 1968b]

pH optimum:
- 3 (bound enzyme); Microsporum audouinii [Chung 1968a]
- 4.8; Aspergillus glaucus [Chung 1967a]
- 5; Microsporum audouinii [Chung 1967c]
- 5 (free enzyme); Microsporum audouinii [Chung 1968a]
- 5.3; Aspergillus pseudoglaucus [Chung 1967a]

Temperature optimum:
- 40 °C (free and bound enzyme); Microsporum audouinii [Chung 1968a]

Temperature range:
- 50 °C (bound enzyme); Microsporum audouinii [Chung 1968a]

Storage:
- 4°C, pH5, 25 days; Microsporum audouinii [Chung 1968a]

References:
[Zielke 1971] Zielke, C.L.; Suelter, C.H. Purine, purine nucleoside, and purine nucleotide aminohydrolases (1971), The Enzymes, 3rd Ed. (Boyer, P. D. , ed. ), 4, 47-78.
[Chung 1967a] Chung, S.T.; Aida, K.; Uemura, T. Studies on ATP deaminase. IV. Distribution of ATP deaminase, and the purification and properties of acid-type ADP-deaminating enzyme (1967), J. Gen. Appl. Microbiol., 13, 335-347.
[Chung 1968a] Chung, S.T.; Hamano, M.; Aida,K.; Uemura, T. Studies on ATP deaminase. III. Water insoluble ATP deaminase (1968), Agric. Biol. Chem., 32, 1287-1291.
[Chung 1968b] Chung, S.T.; Ito, S.; Aida, K.; Uemura, T. Studies on ATP deaminase. V. A relationship between deamination and dechlorination activities of ATP deaminase, ADP-deaminating enzyme and AMP deaminase (1968), J. Gen. Appl. Microbiol., 14, 111-119.
[Chung 1967b] Chung, S.T.; Aida, K.; Uemura, T. Studies on ATP deaminase. II. Relationship between enzyme specificity and substrate structure (1967), J. Gen. Appl. Microbiol., 13, 237-245.
[Chung 1967c] Chung, S.T.; Aida, K. Purification and properties of ATP deaminase from Microsporum audouini (1967), J. Biochem., 61, 1-9.